Category: Perilipins
Organism: Homo sapiens
Source: HGNC, mainclass

Members (5):
1. PLIN1, PLIN2, PLIN3, PLIN4, PLIN5